EC 2.4.1.370: inositol phosphorylceramide mannosyltransferase

Reaction catalysed:
- a 1D-myo-inositol-1-phospho-N-[(R)-2-hydroxy-very-long-chain fatty acyl]-(R)-4-hydroxysphingoid base + GDP-alpha-D-mannose = an alpha-D-mannosyl-(1<->6)-1D-myo-inositol-1-phospho-N-[(R)-2-hydroxy-very-long-chain fatty acyl]-(R)-4-hydroxysphingoid base + GDP + H(+)
Comments:
- The simplest complex sphingolipid of yeast, inositol-phospho-alpha-hydroxyphytoceramide (IPC), is usually mannosylated to yield mannosyl-inositol-phospho-alpha hydroxyphytoceramide (MIPC).
- The enzyme is located in the Golgi apparatus, and utilizes GDP-alpha-D-mannose as the mannosyl group donor.
- It consists of a catalytic subunit (SUR1 or CSH1) and a regulatory subunit (CSG2).
Class: Transferases (EC 2.-.-.-) > Glycosyltransferases (EC 2.4.-.-) > Hexosyltransferases (EC 2.4.1.-)
Rhea reactions: a 1D-myo-inositol-1-phospho-N-[(R)-2-hydroxy-very-long-chain fatty acyl]-(R)-4-hydroxysphingoid base + GDP-alpha-D-mannose = an alpha-D-mannosyl-(1<->6)-1D-myo-inositol-1-phospho-N-[(R)-2-hydroxy-very-long-chain fatty acyl]-(R)-4-hydroxysphingoid base + GDP + H(+) (RHEA:64596)

Swiss-Prot proteins (2 in 1 organisms):
- Saccharomyces cerevisiae (strain ATCC 204508 / S288c) (Baker's yeast): CSH1 (P38287), SUR1 (P33300)
